SynGO synapse annotation of Rpl22
Organism: Mus musculus
Type: Gene Ontology causal activity model
Rationale: The paper uses the RiboTag-mouse (epitope tagged mouse RPL22) to visualize axonal translation in the visual system. Fig. 1 shows the localization of RPL22 (via HA-tag) in axon terminals of the superior colliculus (in retina). 13/10/2017 Pim - Localization to ribosomes is not shown directly but inferred from well established role of RPL22 as ribosomal protein and author intent.. Experimental description: In order to isolate mRNAs translated in RGC axon terminals in the SC in vivo, we used the RiboTag knock-in mouse line (p. 182). 13/10/2017 Pim - The ribotag mouse expresses a HA-tagged version of the exisiting mouse RPL22 gene.
Gene products: Rpl22

Annotated activities:
1. activity of Rpl22 [electron microscopy, knockout, wide-field fluorescence microscopy: PMID 27321671]
   occurs in: ribosome (part of presynapse (part of glutamatergic synapse (part of retina))) [PMID 27321671]
2. activity of Rpl22 [electron microscopy, knockout, wide-field fluorescence microscopy: PMID 27321671]
   occurs in: ribosome (part of presynapse) [PMID 27321671]